Text mining of the figure suggests these Homo sapiens genes: MCC, PC, CAT

Caption: The biotin cycle and the known and putative roles. Free, unbound, biotin is the coenzyme for four carboxylases in humans and mice: propionyl-CoA carboxylase (PC), β-methylcrotonyl-CoA carboxylase (MCC), pyruvate carboxylase (PC), and acetyl-CoA carboxylase (ACC). Holocarboxylase synthetase (HCS) catalyzes the covalent attachment of free biotin to apocarboxylases forming holocarboxylases. The holocarboxylases participate in amino acid catabolism, fatty acid synthesis, and gluconeogenesis. Biotinidase releases biotin from biocytin and/or biotinylated peptides generated from the proteolytic turnover of holocarboxylases, thereby recycling biotin and resupplying the free biotin pool. Biotinidase also mediates the release of biotin from biocytin and/or biotinylated peptides generated by the proteolysis of dietary proteins. Biotinidase may posttranslationally modify histones by biotinylating them in the presence of biocytin and removing the biotinyl moiety from histones. HCS can also biotinylate histones and produces biotinyl-AMP, which can then participate in the cGMP signaling pathway regulating gene expression. Free biotin is absorbed in intestine, recaptured in the kidney and transported in the cytoplasm by transporter proteins, sodium-dependent multivitamin transporter (SMVT) and monocarboxylate transporter 1 (MCT1).
Paper: Neurological deficits in mice with profound biotinidase deficiency are associated with demylination and axonal degeneration. Kirit Pindolia, et al. Neurobiol Dis. ;47(3):428-435. PMC3970768, F1
Pathway figure: The biotin cycle and the known and putative roles
